Reactions with no subsystem in Zea mays (part 2 of 2)
Subsystem of Published model iRS1563, a genome-scale metabolic model of Zea mays. It holds 197 reactions and 211 genes.

109. L-methionine:thioredoxin-disulfide S-oxidoreductase
   H2O + L-Methionine + Thioredoxin disulfide ⇌ Thioredoxin + L-Methionine (S)-S-oxide  (cytoplasm)
   Genes: LOC100282241 [GRMZM2G035620]

110. 3-Phospho-D-erythronate hydro-lyase
   3-Phospho-D-erythronate ⇌ H2O + Phosphoenol-4-deoxy-3-tetrulosonate  (cytoplasm)
   Genes: LOC100273831 [GRMZM2G098079]

111. (S)-3-Methyl-2-oxopentanoate:[dihydrolipoyllysine-residue (2-methylpropanoyl)transferase] lipoyllysine 2-oxidoreductase (decarboxylating, acceptor-2-methylpropanoylating)
   CO2 + [Dihydrolipoyllysine-residue (2-methylpropanoyl)transferase] → H+ + (S)-3-Methyl-2-oxopentanoic acid + Enzyme N6-(lipoyl)lysine  (cytoplasm)

112. 3-methyl-2-oxobutanoate:[dihydrolipoyllysine-residue (2-methylpropanoyl)transferase] lipoyllysine 2-oxidoreductase (decarboxylating, acceptor-2-methylpropanoylating)
   H+ + 3-Methyl-2-oxobutanoic acid + Enzyme N6-(lipoyl)lysine → CO2 + [Dihydrolipoyllysine-residue (2-methylpropanoyl)transferase]  (cytoplasm)
   Genes: LOC100381923 [GRMZM2G178958]

113. 4-methyl-2-oxopentanoate:[dihydrolipoyllysine-residue (2-methylpropanoyl)transferase] lipoyllysine 2-oxidoreductase (decarboxylating, acceptor-2-methylpropanoylating)
   H+ + 4-Methyl-2-oxopentanoate + Enzyme N6-(lipoyl)lysine → CO2 + [Dihydrolipoyllysine-residue (2-methylpropanoyl)transferase]  (cytoplasm)
   Genes: LOC100282748 [GRMZM2G130440]

114. Aminoacyl-tRNA aminoacylhydrolase
   H2O + N-Substituted aminoacyl-tRNA ⇌ tRNA + H+ + N-Substituted amino acid  (cytoplasm)
   Genes: LOC100280714 [GRMZM2G022563] or LOC100274137 [GRMZM2G007757]

115. Peptidylproline cis-trans-isomerase
   Peptidylproline (omega=180) ⇌ Peptidylproline (omega=0)  (cytoplasm)

116. trans-2,3-didehydroacyl-CoA:NADP+ 4-oxidoreductase
   NADP+ + 3 H+ + trans-2,3-Dehydroacyl-CoA ⇌ NADPH + trans,trans-2,3,4,5-Tetradehydroacyl-CoA  (cytoplasm)
   Genes: LOC100280714 [GRMZM2G022563] or LOC100274137 [GRMZM2G007757]

117. biotin-carboxyl-carrier-protein:carbon-dioxide ligase (ADP-forming)
   ATP + HCO3- + Holo-[carboxylase] ⇌ ADP + Orthophosphate + 2 H+ + Carboxybiotin-carboxyl-carrier protein  (cytoplasm)
   Genes: LOC100136880 [GRMZM2G441541]

118. Acetyl-CoA:carbon-dioxide ligase (ADP-forming)
   Malonyl-CoA + Holo-[carboxylase] → Acetyl-CoA + Carboxybiotin-carboxyl-carrier protein  (cytoplasm)
   Genes: LOC100383693 [GRMZM2G179147] and LOC100274595 [GRMZM2G126505]

119. Acetyl-CoA:histone acetyltransferase
   Acetyl-CoA + Histone-L-lysine ⇌ CoA + H+ + Histone N6-acetyl-L-lysine  (cytoplasm)
   Genes: LOC100283509 [GRMZM2G174675]

120. (9Z,11E,14Z)-(13S)-Hydroperoxyoctadeca-(9,11,14)-trienoate 12,13-hydro-lyase
   2 H+ + 13(S)-HPOT ⇌ H2O + (9Z)-(13S)-12,13-Epoxyoctadeca-9,11-dienoic acid  (cytoplasm)
   Genes: LOC542023 [GRMZM2G056975]

121. Propanoyl-CoA:acetyl-CoA C-acyltransferase
   2 H+ + Propanoyl-CoA + Chenodeoxycholoyl-CoA → CoA + 3alpha,7alpha-Dihydroxy-5beta-cholestanoyl-CoA  (cytoplasm)
   Genes: LOC100384368 [GRMZM2G050984]

122. rxn03129
   FAD + 3alpha,7alpha-Dihydroxy-5beta-cholestanoyl-CoA → FADH2 + 3alpha,7alpha-Dihydroxy-5beta-cholest-24-enoyl-CoA  (cytoplasm)
   Genes: LOC100274529 [GRMZM2G164141]

123. rxn03148
   FAD + 3alpha,7alpha,12alpha-Trihydroxy-5beta-cholestanoyl-CoA → FADH2 + 3alpha,7alpha,12alpha-Trihydroxy-5beta-cholest-24-enoyl-CoA  (cytoplasm)
   Genes: LOC100502394 [GRMZM2G035749]

124. 4alpha-Methylcholesta-8-en-3beta-ol delta7-delta8-isomerase
   4alpha-Methylcholesta-8-en-3beta-ol → Methostenol  (cytoplasm)
   Genes: LOC103641531 [GRMZM2G359298]

125. 11beta-Hydroxyandrost-4-ene-3,17-dione:NADP+ 11-oxidoreductase
   NAD+ + 11beta-Hydroxyandrost-4-ene-3,17-dione → NADH + H+ + Adrenosterone  (cytoplasm)

126. ATP:L-selenomethione S-adenosyltransferase
   H2O + ATP + Selenomethionine → Orthophosphate + Diphosphate + H+ + Se-Adenosylselenomethionine  (cytoplasm)
   Genes: LOC100286018 [GRMZM2G139880]

127. rxn06818
   Se-Adenosylselenomethionine + Methyl group acceptor → Se-Adenosylselenohomocysteine + Methyl-acceptor  (cytoplasm)

128. Se-Adenosylselenohomocysteine hydrolase
   H2O + Se-Adenosylselenohomocysteine → Adenosine + Selenohomocysteine  (cytoplasm)
   Genes: (LOC100281178 [GRMZM2G175499] and LOC103635516 [GRMZM2G128682]) or LOC100280285 [GRMZM2G136106] or (LOC100280285 [GRMZM2G136106] and LOC100281178 [GRMZM2G175499] and LOC103630641 [GRMZM2G043943] and LOC107546770 [GRMZM2G012328]) or LOC542462 [GRMZM2G125356]

129. rxn03282
   NAD+ + 3alpha,7alpha,26-Trihydroxy-5beta-cholestane → NADH + H+ + 3alpha,7alpha-Dihydroxy-5beta-cholestan-26-al  (cytoplasm)
   Genes: LOC100191334 [GRMZM2G076885]

130. 3alpha,7alpha-Dihydroxy-5beta-cholestan-26-al:NAD+ oxidoreductase
   H2O + NAD+ + 3alpha,7alpha-Dihydroxy-5beta-cholestan-26-al → NADH + 2 H+ + 3alpha,7alpha-Dihydroxy-5beta-cholestanate  (cytoplasm)
   Genes: GRMZM2G034143

131. Tetrahydrocorticosterone:NADP+ 11-oxidoreductase
   NAD+ + Tetrahydrocorticosterone → NADH + H+ + 3alpha,21-Dihydroxy-5beta-pregnane-11,20-dione  (cytoplasm)
   Genes: LOC103629163 [GRMZM2G119583]

132. rxn03338
   2-Carboxy-2,3-dihydro-5,6-dihydroxyindole → CO2 + 5,6-Dihydroxyindole  (cytoplasm)
   Genes: LOC542177 [GRMZM2G003883] and LOC542177 [GRMZM2G003883] and LOC100282820 [GRMZM2G004534] and LOC542177 [GRMZM2G003883] and LOC542177 [GRMZM2G003883] and LOC542177 [GRMZM2G003883] and LOC100283899 [GRMZM2G008714] and LOC542177 [GRMZM2G003883] and LOC100283452 [GRMZM2G150098]

133. ATP:adenylylsulfate 3'-phosphotransferase
   ATP + Adenylylselenate → ADP + 2 H+ + 3'-Phosphoadenylylselenate  (cytoplasm)
   Genes: GRMZM2G034143

134. (5-L-glutamyl)-peptide:Se-Methylselenocysteine 5-glutamyltransferase
   (5-L-Glutamyl)-peptide + Se-Methylselenocysteine → Peptide + gamma-Glutamyl-Se-methylselenocysteine  (cytoplasm)
   Genes: GRMZM2G034143

135. L-Serine hydro-lyase (adding homocysteine)
   H2O + Selenocystathionine → L-Serine + Selenohomocysteine  (cytoplasm)
   Genes: LOC103627780 [GRMZM2G404762]

136. R05033_c
   ATP + NH3 + Undecaprenyl-diphospho-N-acetylmuramoyl-(N-acetylglucosamine)-L- (C05898_c) → ADP + Orthophosphate + C05899  (cytoplasm)
   Genes: LOC100282107 [GRMZM2G002959]

137. R05090_c
   28 Albireodelphin ⇌ 25 Gentiodelphin  (cytoplasm)
   Genes: LOC100273876 [GRMZM2G041694]

138. R05201_c
   Phosphonoacetaldehyde + Methylcobalamin → Vitamin B12 + 2-Hydroxypropylphosphonate  (cytoplasm)
   Genes: LOC100280624 [GRMZM2G079538] and LOC100280624 [GRMZM2G079538]

139. rxn06925
   Oxygen + Fluorene → H2O + Fluoren-9-ol  (cytoplasm)

140. rxn12008
   Diphosphate + all-trans-Octaprenyl diphosphate ⇌ Isopentenyl diphosphate + all-trans-Heptaprenyl diphosphate  (cytoplasm)
   Genes: LOC100273383 [GRMZM2G025832]

141. trans-hexaprenyltranstransferase
   Isopentenyl diphosphate + all-trans-Hexaprenyl diphosphate ⇌ Diphosphate + all-trans-Heptaprenyl diphosphate  (cytoplasm)
   Genes: SMK2 [GRMZM2G023528]

142. PPTT
   Isopentenyl diphosphate + all-trans-Pentaprenyl diphosphate ⇌ Diphosphate + all-trans-Hexaprenyl diphosphate  (cytoplasm)
   Genes: LOC100282241 [GRMZM2G035620]

143. di-trans,poly-cis-decaprenyl-diphosphate:isopentenyl-diphosphate undecaprenylcistransferase
   Isopentenyl diphosphate + di-trans,poly-cis-Decaprenyl diphosphate ⇌ Diphosphate + di-trans,poly-cis-Undecaprenyl diphosphate  (cytoplasm)
   Genes: LOC100284572 [GRMZM2G146437] or LOC100284572 [GRMZM2G146437]

144. trans,trans,cis-geranylgeranyl-diphosphate:isopentenyl-diphosphate geranylgeranylcistransferase; geranylneryl-diphosphate:isopentenyl-diphosphate geranylnerylcistransferase
   Isopentenyl diphosphate + trans,trans,cis-Geranylgeranyl diphosphate ⇌ Diphosphate + di-trans,poly-cis-Pentaprenyl diphosphate  (cytoplasm)

145. ditrans,dicis-pentaprenyl-diphosphate:isopentenyl-diphosphate pentaprenylcistransferase
   Isopentenyl diphosphate + di-trans,poly-cis-Pentaprenyl diphosphate ⇌ Diphosphate + di-trans,poly-cis-Hexaprenyl diphosphate  (cytoplasm)
   Genes: LOC100191862 [GRMZM2G044027] or LOC100273781 [GRMZM2G347717]

146. ditrans,tricis-hexaprenyl-diphosphate:isopentenyl-diphosphate hexaprenylcistransferase
   Isopentenyl diphosphate + di-trans,poly-cis-Hexaprenyl diphosphate ⇌ Diphosphate + di-trans,poly-cis-Heptaprenyl diphosphate  (cytoplasm)
   Genes: LOC100281847 [GRMZM2G044337]

147. ditrans,tetracis-heptaprenyl-diphosphate:isopentenyl-diphosphate heptaprenylcistransferase
   Isopentenyl diphosphate + di-trans,poly-cis-Heptaprenyl diphosphate ⇌ Diphosphate + di-trans,poly-cis-Octaprenyl diphosphate  (cytoplasm)

148. ditrans,pentacis-octaprenyl-diphosphate:isopentenyl-diphosphate octaprenylcistransferase
   Isopentenyl diphosphate + di-trans,poly-cis-Octaprenyl diphosphate ⇌ Diphosphate + di-trans,poly-cis-Nonaprenyl diphosphate  (cytoplasm)
   Genes: (LOC100501810 [GRMZM2G062151] or AC209987.4_FG002 [AC209987_DOT_4_FG002] or LOC103635008 [GRMZM2G075161] or LOC100194166 [GRMZM2G159353] or LOC100194166 [GRMZM2G159353] or LOC103636404 [GRMZM2G470442] or LOC103635008 [GRMZM2G075161] or LOC100384722 [GRMZM2G143235] or LOC100194166 [GRMZM2G159353] or LOC100194166 [GRMZM2G159353] or LOC100194166 [GRMZM2G159353] or LOC100194166 [GRMZM2G159353] or LOC100194166 [GRMZM2G159353] or LOC100194166 [GRMZM2G159353] or LOC100194166 [GRMZM2G159353] or LOC100194166 [GRMZM2G159353] or LOC100194166 [GRMZM2G159353] or LOC100194166 [GRMZM2G159353] or LOC100194166 [GRMZM2G159353] or LOC100194166 [GRMZM2G159353] or LOC100194166 [GRMZM2G159353] or LOC100194166 [GRMZM2G159353] or LOC100194166 [GRMZM2G159353] or LOC100193331 [GRMZM2G103773] or LOC100194166 [GRMZM2G159353] or LOC100281654 [GRMZM2G140915] or LOC100194166 [GRMZM2G159353] or LOC100194166 [GRMZM2G159353] or LOC100194166 [GRMZM2G159353] or GRMZM2G058925 or LOC100280087 [GRMZM2G015542] or LOC103635008 [GRMZM2G075161] or LOC103638801 [GRMZM2G013956] or LOC103638801 [GRMZM2G013956] or LOC103632819 [GRMZM2G431288] or GRMZM2G013357 or GRMZM2G013357 or GRMZM2G013357 or GRMZM2G013357 or GRMZM2G013357 or GRMZM2G013357 or GRMZM2G013357 or GRMZM2G013357 or GRMZM2G013357 or LOC100193602 [GRMZM2G057086] or LOC100193602 [GRMZM2G057086] or LOC100272666 [GRMZM2G012391] or LOC100126887 [GRMZM2G167986] or LOC100501739 [GRMZM2G013082] or LOC103635008 [GRMZM2G075161] or LOC103635008 [GRMZM2G075161] or LOC100194166 [GRMZM2G159353] or LOC100194166 [GRMZM2G159353] or LOC100194166 [GRMZM2G159353] or LOC100194166 [GRMZM2G159353] or GRMZM2G013357 or LOC100193331 [GRMZM2G103773] or LOC103635008 [GRMZM2G075161] or LOC100273063 [GRMZM2G070109] or GRMZM2G013357 or LOC100194166 [GRMZM2G159353] or LOC100273463 [GRMZM2G350020]) or AC205536.3_FG003 [AC205536_DOT_3_FG003] or LOC100191305 [GRMZM2G004161] or LOC103646156 [GRMZM2G078373] or AC210173.4_FG005 [AC210173_DOT_4_FG005] or LOC100384722 [GRMZM2G143235] or LOC100193331 [GRMZM2G103773] or GRMZM2G012966

149. ditrans,hexacis-nonaprenyl-diphosphate:isopentenyl-diphosphate nonaprenylcistransferase
   Isopentenyl diphosphate + di-trans,poly-cis-Nonaprenyl diphosphate ⇌ Diphosphate + di-trans,poly-cis-Decaprenyl diphosphate  (cytoplasm)
   Genes: LOC100382483 [GRMZM2G079658]

150. R05883_c
   Protein dithiol + 2-C-Methyl-D-erythritol 2,4-cyclodiphosphate → H2O + Protein disulfide + 1-Hydroxy-2-methyl-2-butenyl 4-diphosphate  (cytoplasm)
   Genes: LOC100283183 [GRMZM2G007630]

151. R06102
   H2O + Sucrose 6F-phosphate ⇌ alpha-D-Glucose 6-phosphate + beta-D-Fructose  (cytoplasm)
   Genes: AC226235.2_FG [AC226235_DOT_2_FG]

152. rxn07058
   H2O + Cyclic amidines ⇌ NH3 + Cyclic amide  (cytoplasm)
   Genes: (LOC100285945 [GRMZM2G132903] and LOC100285945 [GRMZM2G132903]) or LOC100283153 [GRMZM2G033491] or LOC100284299 [GRMZM2G094655]

153. R06174_c
   Glycan (G10556_c) + UDP-N-acetylglucosamine ⇌ Glycan (G10555_c) + Uridine 5'-diphosphate  (cytoplasm)
   Genes: GRMZM2G062056

154. di-trans,poly-cis-Decaprenyl-diphosphate:isopentenyl-diphosphate undecaprenylcistransferase
   65 Oxygen + 84 2-Oxoglutarate + 65 Gibberellin A4 → 65 CO2 + 65 Succinate + 70 Gibberellin A34  (cytoplasm)
   Genes: LOC100382372 [GRMZM2G052630] or LOC100502333 [GRMZM2G001297]

155. rxn04613
   Pelargonidin 3-O-glucoside → Pelargonidin 3-O-(6-caffeoyl-beta-D-glucoside) 5-O-beta-D-glucoside  (cytoplasm)
   Genes: (LOC100501810 [GRMZM2G062151] or AC209987.4_FG002 [AC209987_DOT_4_FG002] or LOC103635008 [GRMZM2G075161] or LOC100194166 [GRMZM2G159353] or LOC100194166 [GRMZM2G159353] or LOC103636404 [GRMZM2G470442] or LOC103635008 [GRMZM2G075161] or LOC100384722 [GRMZM2G143235] or LOC100194166 [GRMZM2G159353] or LOC100194166 [GRMZM2G159353] or LOC100194166 [GRMZM2G159353] or LOC100194166 [GRMZM2G159353] or LOC100194166 [GRMZM2G159353] or LOC100194166 [GRMZM2G159353] or LOC100194166 [GRMZM2G159353] or LOC100194166 [GRMZM2G159353] or LOC100194166 [GRMZM2G159353] or LOC100194166 [GRMZM2G159353] or LOC100194166 [GRMZM2G159353] or LOC100194166 [GRMZM2G159353] or LOC100194166 [GRMZM2G159353] or LOC100194166 [GRMZM2G159353] or LOC100194166 [GRMZM2G159353] or LOC100193331 [GRMZM2G103773] or LOC100194166 [GRMZM2G159353] or LOC100281654 [GRMZM2G140915] or LOC100194166 [GRMZM2G159353] or LOC100194166 [GRMZM2G159353] or LOC100194166 [GRMZM2G159353] or GRMZM2G058925 or LOC100280087 [GRMZM2G015542] or LOC103635008 [GRMZM2G075161] or LOC103638801 [GRMZM2G013956] or LOC103638801 [GRMZM2G013956] or LOC103632819 [GRMZM2G431288] or GRMZM2G013357 or GRMZM2G013357 or GRMZM2G013357 or GRMZM2G013357 or GRMZM2G013357 or GRMZM2G013357 or GRMZM2G013357 or GRMZM2G013357 or GRMZM2G013357 or LOC100193602 [GRMZM2G057086] or LOC100193602 [GRMZM2G057086] or LOC100272666 [GRMZM2G012391] or LOC100126887 [GRMZM2G167986] or LOC100501739 [GRMZM2G013082] or LOC103635008 [GRMZM2G075161] or LOC103635008 [GRMZM2G075161] or LOC100194166 [GRMZM2G159353] or LOC100194166 [GRMZM2G159353] or LOC100194166 [GRMZM2G159353] or LOC100194166 [GRMZM2G159353] or GRMZM2G013357 or LOC100193331 [GRMZM2G103773] or LOC103635008 [GRMZM2G075161] or LOC100273063 [GRMZM2G070109] or GRMZM2G013357 or LOC100194166 [GRMZM2G159353] or LOC100273463 [GRMZM2G350020]) or AC205536.3_FG003 [AC205536_DOT_3_FG003] or LOC100191305 [GRMZM2G004161] or LOC103646156 [GRMZM2G078373] or AC210173.4_FG005 [AC210173_DOT_4_FG005] or LOC100384722 [GRMZM2G143235] or N/A [N_FLASHA] or LOC100193331 [GRMZM2G103773] or GRMZM2G012966

156. rxn04769
   Neurosporene → alpha-Zeacarotene  (cytoplasm)

157. rxn04770
   alpha-Zeacarotene → delta-Carotene  (cytoplasm)

158. rxn04866
   NADPH + H+ + GDP-4-keto-6-L-deoxygalactose ⇌ NADP+ + GDP-L-fucose  (cytoplasm)
   Genes: LOC606484 [GRMZM2G137151] or LOC606484 [GRMZM2G137151]

159. L-iditol:NAD+ 2-oxidoreductase
   NAD+ + L-Iditol ⇌ NADH + H+ + L-Sorbose  (cytoplasm)
   Genes: LOC100284572 [GRMZM2G146437] or LOC100284572 [GRMZM2G146437] or LOC100191875 [GRMZM2G112728] or LOC100285808 [GRMZM2G097283] or LOC100191875 [GRMZM2G112728] or LOC100274057 [GRMZM2G178859]

160. 5beta-cholestane-3alpha,7alpha-diol,NADPH:oxygen oxidoreductase(12alpha-hydroxylating)
   NADPH + Oxygen + H+ + 3alpha,7alpha-Dihydroxy-5beta-cholestane ⇌ H2O + NADP+ + 3alpha,7alpha,12alpha-Trihydroxy-5beta-cholestane  (cytoplasm)
   Genes: LOC100284572 [GRMZM2G146437]

161. 5'-ribonucleotide phosphohydrolase
   H2O + 5'-Ribonucleotide ⇌ Orthophosphate + Ribonucleoside  (cytoplasm)
   Genes: LOC100283069 [GRMZM2G062420]

162. myo-inositol-phosphate phosphohydrolase
   H2O + myo-Inositol phosphate ⇌ Orthophosphate + myo-Inositol  (cytoplasm)
   Genes: LOC103646858 [GRMZM2G141383]

163. n-alkanal:NADP+ 2-oxidoreductase
   NADP+ + n-Alkanal ⇌ NADPH + H+ + Alk-2-enal  (cytoplasm)
   Genes: LOC100280714 [GRMZM2G022563]

164. S-prenyl-L-cysteine:oxygen oxidoreductase
   H2O + Oxygen + Prenyl-L-cysteine ⇌ H2O2 + L-Cysteine + Prenal  (plastid)
   Genes: LOC100280714 [GRMZM2G022563] or LOC100274137 [GRMZM2G007757]

165. R07743_c
   8 Albireodelphin → 11 Gentiodelphin  (cytoplasm)

166. rxn07706
   2 Geranylgeranyl diphosphate → 2 H+ + Phytoene  (cytoplasm)
   Genes: LOC100284607 [GRMZM2G044247]

167. 6-mercaptopurin:oxygen oxidoreductase
   65 Oxygen + 84 2-Oxoglutarate + 65 Gibberellin A4 → 65 CO2 + 65 Succinate + 70 Gibberellin A34  (cytoplasm)
   Genes: LOC100274341 [GRMZM2G143357]

168. rxn11908
   Geranyl diphosphate → H+ + Geranial  (cytoplasm)
   Genes: LOC100284450 [GRMZM2G089121]

169. Plastoquinol:oxidized-plastocyanin oxidoreductase
   2 Oxidized plastocyanin + Plastoquinol-9 ⇌ 2 Reduced plastocyanin + Plastoquinone-9  (cytoplasm)
   Genes: LOC103646858 [GRMZM2G141383]

170. rxn12078
   1-Methylpyrrolinium ⇌ Tropinone  (cytoplasm)
   Genes: LOC100192102 [GRMZM2G124434]

171. R-sulfate-ester:glutathione R-transferase
   Glutathione + Sulfuric monoester ⇌ Sulfate + H+ + R-S-Glutathione  (cytoplasm)
   Genes: LOC100274307 [GRMZM2G096020]

172. R-sulfate-ester:glutathione R-transferase
   Glutathione + Sulfuric monoester ⇌ Sulfate + H+ + R-S-Glutathione  (plastid)
   Genes: LOC100283509 [GRMZM2G174675]

173. protein N6-(dihydrolipoyl)lysine:NAD+ oxidoreductase
   NAD+ + Protein N6-(dihydrolipoyl)lysine ⇌ NADH + H+ + Protein N6-(lipoyl)lysine  (cytoplasm)
   Genes: LOC100279709 [GRMZM2G105755] or LOC100283446 [GRMZM2G003038] or LOC100284053 [GRMZM2G136599] or AC198353.5_FG004 [AC198353_DOT_5_FG004] or LOC100274531 [GRMZM2G160752] or LOC100273522 [GRMZM2G037624] or LOC100283446 [GRMZM2G003038]

174. cytochrome P-450 reductase
   NADPH + H+ + Oxidized flavoprotein ⇌ NADP+ + Reduced flavoprotein  (cytoplasm)
   Genes: LOC542712 [GRMZM2G062396]

175. 2-Aminobut-2-enoate aminohydrolase (spontaneous)
   H2O + 2-Aminobut-2-enoate → NH3 + 2-Oxobutanoate  (cytoplasm)
   Genes: LOC100279403 [GRMZM2G059314]

176. (S)-2-Aceto-2-hydroxybutanoate pyruvate-lyase (carboxylating)
   2-Oxobutanoate + 2-(alpha-Hydroxyethyl)thiamine diphosphate → Thiamin diphosphate + (S)-2-Aceto-2-hydroxybutanoate  (cytoplasm)
   Genes: AC196475.3_FG004 [AC196475_DOT_3_FG004]

177. (S)-2-Acetolactate pyruvate-lyase (carboxylating)
   Thiamin diphosphate + (S)-2-Acetolactate → Pyruvate + 2-(alpha-Hydroxyethyl)thiamine diphosphate  (cytoplasm)

178. L-2,4-Diaminobutanoate:pyruvate aminotransferase
   Pyruvate + L-2,4-Diaminobutanoate ⇌ L-Alanine + L-Aspartate 4-semialdehyde  (cytoplasm)
   Genes: GRMZM2G150736

179. 2-Acetolactate pyruvate-lyase (carboxylating)
   Pyruvate + 2-(alpha-Hydroxyethyl)thiamine diphosphate → Thiamin diphosphate + 2-Acetolactate  (cytoplasm)

180. L-tyrosine,NADPH:oxygen oxidoreductase (N-hydroxylating, decarboxylating)
   NADPH + Oxygen + L-Tyrosine ⇌ H2O + NADP+ + CO2 + H+ + (Z)-4-Hydroxyphenylacetaldehyde-oxime  (cytoplasm)
   Genes: LOC542690 [GRMZM2G137409]

181. N-linked-glycopeptide-(N-acetyl-beta-D-glucosaminyl)-L-asparagine amidohydrolase
   H2O + 4-N-(N-Acetyl-D-glucosaminyl)-protein ⇌ H+ + N-Acetyl-beta-D-glucosaminylamine + Peptide L-aspartate  (cytoplasm)
   Genes: LOC100280714 [GRMZM2G022563]

182. UTP:monosaccharide-1-phosphate uridylyltransferase
   UTP + alpha-D-Aldose 1-phosphate ⇌ Diphosphate + UDP-sugar  (cytoplasm)
   Genes: LOC103645955 [GRMZM2G093603]

183. UDP-L-arabinopyranose furanomutase
   UDP-L-arabinose ⇌ UDP-L-arabinofuranose  (cytoplasm)
   Genes: LOC100283007 [GRMZM2G105644] or AC226235.2_FG001 [AC226235_DOT_2_FG001] or LOC100191179 [GRMZM2G481843] or LOC103650598 [GRMZM2G326116]

184. Rxn_mod_1_p
   2-Oxoglutarate + L-Serine → L-Glutamate + Hydroxypyruvate  (plastid)

185. Lignin_synthesis_c
   1.851 Coniferyl alcohol + 1.587 Sinapyl alcohol + 2.221 4-Coumaryl alcohol → Lignin  (cytoplasm)

186. Material_synthesis_c
   20.461 Potassium + 5.641 Cl- → Materials  (cytoplasm)

187. alpha-D-glucose-1-phosphate:alpha-D-glucose-1-phosphate 4-alpha-D-glucosyltransferase
   2 Orthophosphate + Maltose → 2 D-Glucose 1-phosphate  (cytoplasm)

188. ferrocytochrome-c:hydrogen-peroxide oxidoreductase
   2 H2O + Ferricytochrome c → H2O2 + 2 H+ + Ferrocytochrome c  (cytoplasm)
   Genes: LOC100282090 [GRMZM2G162486] and GRMZM2G043291 and GRMZM2G338131 and LOC103652802 [GRMZM2G403652]

189. Ferrocytochrome-c:oxygen oxidoreductase
   3 Oxygen + 12 H+ + 4 Ferrocytochrome c ⇌ 6 H2O + 4 Ferricytochrome c  (cytoplasm)

190. Ubiquinol:ferricytochrome-c oxidoreductase
   Ferricytochrome c + Ubiquinol ⇌ 2 H+ + Ferrocytochrome c + Ubiquinone  (cytoplasm)
   Genes: LOC100384459 [GRMZM2G099729]

191. Ferrocytochrome c2:oxygen oxidoreductase
   Oxygen + 4 Ferrocytochrome c2 ⇌ 2 H2O + 4 Ferricytochrome c2  (cytoplasm)
   Genes: LOC100193519 [GRMZM2G070422] and GRMZM2G125052

192. nitric-oxide:ferricytochrome-c2 oxidoreductase
   H2O + Nitric oxide + Ferricytochrome c2 ⇌ H+ + Nitrite + Ferrocytochrome c2  (cytoplasm)
   Genes: LOC103627780 [GRMZM2G404762]

193. NADPH:acceptor oxidoreductase
   NADPH + Hydrogen-acceptor + H+ ⇌ NADP+ + Hydrogen-donor  (cytoplasm)
   Genes: LOC100285881 [GRMZM2G153666] or LOC732772 [GRMZM2G160526]

194. Squalene,hydrogen-donor:oxygen oxidoreductase (2,3-epoxidizing)
   Oxygen + Hydrogen-donor + Squalene → H2O + Hydrogen-acceptor + (S)-2,3-Epoxysqualene  (cytoplasm)
   Genes: LOC606444 [GRMZM2G088396]

195. 3-Methylbutanoyl-CoA:(acceptor) oxidoreductase
   Hydrogen-acceptor + 3-Methylbutanoyl-CoA → Hydrogen-donor + 3-Methylcrotonyl-CoA  (cytoplasm)
   Genes: LOC100272982 [GRMZM2G013726]

196. rxn11626
   Hydrogen-acceptor + beta-Zeacarotene → Hydrogen-donor + Hydrogen + gamma-Carotene  (cytoplasm)
   Genes: LOC100383335 [GRMZM2G044237]

197. rxn06939
   Hydrogen-acceptor + 2,6-Dihydroxycyclohexane-1-carboxyl-CoA → Hydrogen-donor + 6-Oxo-2-hydroxycyclohexane-1-carboxyl-CoA  (cytoplasm)
   Genes: LOC100279709 [GRMZM2G105755] or LOC100283446 [GRMZM2G003038] or LOC100284053 [GRMZM2G136599] or AC198353.5_FG004 [AC198353_DOT_5_FG004] or LOC100274531 [GRMZM2G160752] or LOC100273522 [GRMZM2G037624] or LOC100283446 [GRMZM2G003038] or LOC100383639 [GRMZM2G128648]